Model for galactomannan biosynthetic pathway
Deep EST profiling of developing fenugreek endosperm to investigate galactomannan biosynthesis and its regulation. Yan Wang, et al. Plant Mol Biol. 2012 Jun;79(3):243-258. PMC3349874, F3

Model for galactomannan biosynthetic pathway. The steps for biosyntheses of raffinose and stachyose are also included for comparison and shown in dash lines with arrowheads. The number under each enzyme represents the total number of EST reads for the corresponding gene (family). RFS raffinose synthase, STS stachyose synthase. Abbreviations for the remaining enzymes are listed in Table
